PON1: pathway-derived functional interactions
Reactome functional interaction network. Organism: Homo sapiens.

- PON1 is acted on by [expression control] NFIC.